Reaction: pelargonidin 3-O-beta-D-glucoside + 1-O-[(E)-feruloyl]-beta-D-glucose = Pelargonidin 3,7-di-O-beta-D-glucoside + (E)-ferulate
Mass and charge balanced.

The same reaction in each source database:
- MetaCyc: pelargonidin-3-O-beta-D-glucoside + 1-O-feruloyl-beta-D-glucose => pelargonidin 3,7-di-O-beta-D-glucoside + ferulate + H+

Names: pelargonidin 3-O-glucoside 7-O-glucosyltransferase; cyanidin 3-O-glucoside 7-O-glucosyltransferase (acyl-glucose)
EC numbers: 2.4.1.300 (cyanidin 3-O-glucoside 7-O-glucosyltransferase (acyl-glucose))
Source identifiers: MetaCyc RXN-14447
MetaNetX MNXR196791
